# EPHB6
Organism: Homo sapiens
Protein name: Ephrin type-B receptor 6

Receptors in cell-cell communication lists:
1. EFNB2 (Ephrin-B2): listed by Baccin 2019 (via LIANA), CellPhoneDB (via LIANA), ConnectomeDB2025, OmniPath ligrecextra; most lists have ligand and receptor the other way round; inferred from the human pair; PMID 22568954, 10648835
2. EFNB1 (Ephrin-B1): listed by Baccin 2019 (via LIANA), ConnectomeDB2025, HPMR (via LIANA); most lists have ligand and receptor the other way round; inferred from the human pair; PMID 22568954
3. EFNB3 (Ephrin-B3): listed by CellPhoneDB (via LIANA), ConnectomeDB2025, OmniPath ligrecextra; most lists have ligand and receptor the other way round; inferred from the human pair; PMID 22568954
4. EFNA4 (Ephrin-A4): listed by ConnectomeDB2025; inferred from the human pair; PMID 22568954
5. EFNA5 (Ephrin-A5): listed by Baccin 2019 (via LIANA); most lists have ligand and receptor the other way round
6. EPHA2 (Ephrin type-A receptor 2): listed by ConnectomeDB2025; PMID 21737611
7. EPHB2 (Ephrin type-B receptor 2): listed by ConnectomeDB2025; PMID 21737611
8. FLT1 (Vascular endothelial growth factor receptor 1): listed by Cellinker (via LIANA)